Possible Homo sapiens genes, matched automatically to the figure's text: EGFR, BAX, CDH1

Caption: A. Long-term exposure to NNK and arecoline synergistically increased anti-apoptotic activity via the EGFR/AKT pathway. B. Such exposure also synchronized the induction of the EMT phenomenon with morphological alterations via NFκB/Snail signaling, ultimately leading to tumor progression, drug resistance, and stemness.
Paper: Exposure to nicotine-derived nitrosamine ketone and arecoline synergistically facilitates tumor aggressiveness via overexpression of epidermal growth factor receptor and its downstream signaling in head and neck squamous cell carcinoma. Shih-Hsien Yang, et al. PLoS One. 2018;13(8):e0201267. PMC6110482, Fig 6
Pathway figure: Exposure to nicotine-derived nitrosamine ketone and arecoline synergistically facilitates tumor aggressiveness via overexpression of epidermal growth factor receptor and its downstream signaling in head and neck squamous cell carcinoma
